A drug

[Properties]
- Source: Strychnos nux-vomica
- Component: Strychnine, Brucine, Vomicine, Loganin

[Efficacy]
- Gastric secretion accelerator

Name of this drug: Nux vomica tincture (JP18)
KEGG drug D06494
Also called: Strychnos extract tincture (TN)

[Classification]
- Therapeutic category of drugs in Japan > 2  Agents affecting individual organs > 23  Digestive organ agents > 233  Stomachics and digestives > 2333  Bitter agents
- Risk category of Japanese OTC drugs > Second-class OTC drugs > Crude drugs > Nux vomica
- Risk category of Japanese OTC drugs > Third-class OTC drugs > Crude drugs > Nux vomica
- Crude drugs > Dicot plants: asterids > Loganiaceae (logania family)
- Drugs listed in the Japanese Pharmacopoeia > Crude drugs

[Comment]
- Loganiaceae (logania family) Nux vomica seed
- Major component: Strychnine
- Therapeutic category: 2333
- Product: D06494<JP>

[Cross-references]
- CAS: 8046-97-7
- PubChem: 47208150
